Pathway: glycolysis
Organism: Clarkia concinna (Red ribbons) (Eucharidium concinnum)

Class: Carbohydrate degradation

Sub-pathway: D-glyceraldehyde 3-phosphate and glycerone phosphate from D-glucose
Step 2 of 4: Glucose-6-phosphate isomerase, cytosolic 1, gene PGIC1, UniProt P54235, EC 5.3.1.9
  alpha-D-glucose 6-phosphate = beta-D-fructose 6-phosphate [RHEA:11816]
  Location: Cytoplasm
Step 2 of 4: Glucose-6-phosphate isomerase, cytosolic 2, gene PGIC2, UniProt P54241, EC 5.3.1.9
  alpha-D-glucose 6-phosphate = beta-D-fructose 6-phosphate [RHEA:11816]
  Location: Cytoplasm
